Reactions of EC class 3.1.8 outside named pathways (BKMS-react)

1. an aryl dialkyl phosphate + H2O = dialkyl phosphate + an aryl alcohol
   enzyme: aryldialkylphosphatase (EC 3.1.8.1)
   note: general reaction (see R05548); natural substrates
   ids: KEGG R03979; MetaCyc ARYLDIALKYLPHOSPHATASE-RXN; SABIO-RK 3715; BRENDA BR48174
2. diisopropyl fluorophosphate + H2O = diisopropyl phosphate + fluoride
   enzyme: aryldialkylphosphatase (EC 3.1.8.1); diisopropyl-fluorophosphatase (EC 3.1.8.2)
   note: natural substrates
   ids: KEGG R01533; MetaCyc DIISOPROPYL-FLUOROPHOSPHATASE-RXN; SABIO-RK 1699; BRENDA BR48175
3. 4-nitrophenyl butyrate + H2O = 4-nitrophenol + butyrate
   enzyme: aryldialkylphosphatase (EC 3.1.8.1)
   note: natural substrates
   ids: MetaCyc RXN-20738; SABIO-RK 9766; BRENDA BS115376
4. coumaphos + H2O = 3-chloro-4-methylumbelliferone + diethyl thiophosphate
   enzyme: aryldialkylphosphatase (EC 3.1.8.1)
   note: natural substrates
   ids: MetaCyc RXN-20732; BRENDA BS381695
5. diazinon + H2O = 2-isopropyl-6-methylpyrimidin-4-ol + diethylthiophosphate + H+
   enzyme: aryldialkylphosphatase (EC 3.1.8.1)
   note: natural substrates
   ids: MetaCyc RXN-20731
6. fenamiphos + H2O = 3-methyl-4-(methylsulfanyl)phenol + ethoxy(isopropylamino)phosphinate + H+
   enzyme: aryldialkylphosphatase (EC 3.1.8.1)
   note: natural substrates
   ids: MetaCyc RXN-20733
7. ethoprophos + H2O = dipropylsulfanylphosphinate + ethanol + H+
   enzyme: aryldialkylphosphatase (EC 3.1.8.1)
   note: natural substrates
   ids: MetaCyc RXN-20734
8. cadusafos + H2O = bis(sec-butylsulfanyl)phosphinate + ethanol + H+
   enzyme: aryldialkylphosphatase (EC 3.1.8.1)
   note: natural substrates
   ids: MetaCyc RXN-20735
9. cadusafos + H2O = O,O-diethylphosphorodithioate + phenol
   enzyme: aryldialkylphosphatase (EC 3.1.8.1)
   note: natural substrates
   ids: BRENDA BS446203
10. O,O-diethyl fluorophosphate + H2O = diethylphosphate + fluoride
   enzyme: aryldialkylphosphatase (EC 3.1.8.1); diisopropyl-fluorophosphatase (EC 3.1.8.2)
   note: natural substrates
   ids: BRENDA BS446320
11. tabun + H2O = cyanophosphonic acid dimethylamide + ethanol
   enzyme: aryldialkylphosphatase (EC 3.1.8.1)
   note: natural substrates
   ids: BRENDA BS380769
12. dichlorvos + H2O = 2,2-dichloroethenol + dimethyl hydrogen phosphate
   enzyme: aryldialkylphosphatase (EC 3.1.8.1)
   note: natural substrates
   ids: BRENDA BS430116
13. dyfonate + H2O = O,O-diethylphosphorothioate + 2-isopropyl-6-methylpyrimidin-4-ol
   enzyme: aryldialkylphosphatase (EC 3.1.8.1)
   note: natural substrates
   ids: BRENDA BS446252